1,2-dibromo-4-(1,2-dibromoethyl)cyclohexane
Danio rerio, Comparative Toxicogenomics Database, MeSH C517232

1,2-dibromo-4-(1,2-dibromoethyl)cyclohexane results in increased expression of mRNA:
- aldh3b1, baxa, casp8, cdkn1a, mt-co2, cxcl8a, cyc1, dap3, diabloa, dnmt1, dnmt3bb.1, dnmt3bb.2, dnmt3bb.3, hp, hsp70.3, mgst1.1, mmp9, mt2, pmvk, ptgdsb.1, ptges, ptgs2a, rad51, rela, sinup, sod1, sod2, sult4a1, tnfa, tnfb, tp53, xiap (PMID 23958786)

1,2-dibromo-4-(1,2-dibromoethyl)cyclohexane results in decreased expression of mRNA:
- ar, ctnnb1, cyp1a, gsk3ba, mgst1.1, nr3c1, slc25a11, sox9a, sox9b (PMID 23958786)

1,2-dibromo-4-(1,2-dibromoethyl)cyclohexane results in increased activity of protein:
- ar (PMID 29556062)

Interactions in context:
- 1,2-dibromo-4-(1,2-dibromoethyl)cyclohexane binds to and results in increased activity of AR protein (PMID 23958786)

Effects on cell and tissue processes:
- 1,2-dibromo-4-(1,2-dibromoethyl)cyclohexane results in decreased hatching, in Embryo, Nonmammalian (PMID 23958786)
